Reaction: 1 2 Diacylglycerol (yeast specific) (MNXM1012) + Phosphatidylcholine (yeast specific) (MNXM12651) = 1 Acyl sn glycerol 3 phosphocholine (yeast specific) (MNXM147657) + Triglyceride (yeast specific) (MNXM93970)
Not balanced or not checked.
Compounds:
- 1 2 Diacylglycerol (yeast specific) (MNXM1012; biggM:12dgr_SC)
- Phosphatidylcholine (yeast specific) (MNXM12651; biggM:pc_SC)
- 1 Acyl sn glycerol 3 phosphocholine (yeast specific) (MNXM147657; biggM:1agpc_SC)
- Triglyceride (yeast specific) (MNXM93970; biggM:triglyc_SC)

The same reaction in each source database:
- BiGG: 1 Acyl sn glycerol 3 phosphocholine  yeast specific C2420H4922N100O700P100 + Triglyceride  yeast specific C5160H9566O600 = 1 2 Diacylglycerol  yeast specific C3540H6644O500 + Phosphatidylcholine  yeast specific C4040H7844N100O800P100

Names: Phosphatidylcholine diacylglycerol acyltransferase

Source identifiers: BiGG PCDAGAT
MetaNetX MNXR102400
